Pathway figure: Protein–protein interaction (PPI) networks of reproducible and differentially expressed proteins (RDEPs) were generated via the STRING database
Paper: Carotenoids Modulate FoxO‐Induced Cell Cycle Arrest in Human Cancer Cell Lines: A Scoping Review. Zi Xin Lee, et al. Food Sci Nutr. 2025 Apr;13(4). PMC11953061, F3
Candidate Homo sapiens genes, from OCR of the figure and alias matching: CDH1, CYCS, BAX, TP53, PARP1, SYT1, CDKN1A, PPARG, CCND1, PRKAA1, PTPN6, PTK2, MTOR, SOD2, TUBA1A, RELA, MMP2, CXCR4, PCNA, VIM

Caption: The protein–protein interaction (PPI) networks of reproducible and differentially expressed proteins (RDEPs) were generated via the STRING database. The PPI networks of the (a) reproducible and up‐regulated proteins (RUPs) with two distinct clusters and (b) reproducible and down‐regulated proteins (RDPs) with three distinct clusters. Among the RUP proteins, the red module represents proteins involved in the FoxO signaling pathway, while the green module represents proteins involved in apoptosis. Among the RDP proteins, the red module represents proteins involved in the TNF signaling pathway, the green module represents proteins involved in the PI3k/Akt signaling pathway, and the turquoise module represents proteins involved in cell cycle regulation. All modules were populated using the k‐mean clustering option and the highest confidence score (0.9) in the STRING database. Each node represents a protein with its corresponding gene ID labeled. Filled nodes indicate proteins with known/predicted 3D structures. The edges between nodes represent their respective interactions, whereas the edges indicate known or predicted interactions
